Curated chemical-gene interactions, Comparative Toxicogenomics Database (part 1 of 8)
Organism: Homo sapiens

The compound results in increased expression of mRNA:
- ABCG1, ACAT2, ACKR4, ADAMTS20, ADGRG6, AREG, ARHGEF3, ASPM, ATG2B, BBS10, BBS7, CCNB1, CCNB2, CDC20, CDC6, CDK1, CDKN2AIP, CDKN2C, CENPF, CENPN, CENPQ, CENPU, CEP162, CEP55, CEP57, CEP76, CXCL5, CYB5B, CYP51A1, DHCR7, DLX4, DNAAF2, EBP, ELOVL6, ETV1, EVI2A, EZH2, FADS1, FADS2, FANCI, FAXDC2, FDFT1, FDPS, GALK2, GK, GOLGA8G, GSX1, HBD, HBP1, HBS1L, HJURP, HMGB2, HMGCR, HMGCS1, HMGN3, HMMR, HMOX1, HSD17B11, IDH1, IDI1, IDI2-AS1, IFNAR2, IFT70A, IFT74, INSIG1, KANSL1L, KCNJ16, KDSR, KIF20A, KIF4A, KLF6, LARP4, LGALS8, LIPG, LPIN1, LSS, LYSET, MAP3K8, MAP7, MATCAP2, SAXO6, MON2, MSMO1, MTF2, MUC5B, MVK, NCAPG, NDC80, NKG7, NPY, NPY1R, NSDHL, NUP160, NUSAP1, ORC4, OTULINL, PBK, PCLAF, PDS5A, PEG10, PLA2G4A, PPL, PRC1, PRDM12, PTHLH, RIF1, RRM2, SAMD9, SC5D, SCD, SGK1, SGK3, SHCBP1, SHMT1, SMC2, SMPDL3A, SUMO1, SYNPO2L, TBC1D25, TBCCD1, TDO2, TK1, TLL2, TMEM97, TMT1A, TNFAIP6, TOP2A, TRPC4, TTF2, TYMS, WDHD1, XRCC4, YTHDC2, ZCCHC10, ZNF268 (PMID 18070364)
- ACSL1, ADAMTS8, ADIPOR2, ALPL, ALPP, AMY1A, APOD, ATAD2, CAPN6, CDC14B, CDC42EP3, CHPT1, CHST7, CKB, CLDN5, CNR1, CRISPLD2, CRLF1, CRYBG2, CTSE, CUX2, CYP26A1, CYP4B1, DPP4, ENPEP, FAIM, FAM107A, FBLN2, FKBP5, GLYAT, GREB1, HAND2, HBA1, HBA2, HBB, IGFBP1, IGHG3, IGKC, IL15, IL33R, IL20RA, IRAK3, IRX4, ITGBL1, KCNG1, KCNJ8, KIR2DS1, KRT6A, KRT6B, LDLRAD4, LMCD1, LPAR3, LRRC1, LTBP1, MAF, MAOA, MAOB, MAP2K6, MEAK7, MPZL2, MSLN, MT1M, MYO16, NAAA, NDP, NFIB, NLGN4X, NPTX2, P2RY14, PCSK6, PDZD2, PID1, PPARGC1A, PRKAG2, PRKX, PTGS1, RBP4, RGCC, RGS2, RIMBP2, RORB, S100A2, SAA2, SCGB1D1, SCGB1D2, SCGB2A1, SECTM1, SERPINE1, SLC15A2, SLC26A2, SLC7A8, SORBS2, SPARCL1, SRPX, SYBU, THBD, THSD7A, TLR2, TSC22D3, ZBED2, ZBTB16, ZNF652 (PMID 17404688)
- ARL4A, ASAP2, ASNS, ATF4, ATP1A1, BAG3, BET1, BHLHE40, BIN1, CDK19, CEBPD, CEBPG, CHAC1, CHORDC1, CSRNP2, DDIT3, DDIT4, DNAJB1, DNAJB9, DUSP22, DUSP5, DUSP6, EFNA1, EIF5, ERBIN, FBXO11, FNDC3A, GADD45A, GARS1, GDF15, GFPT2, GOT1, GTF2IRD1, HERPUD1, HSPA1B, HYOU1, ID1, ID2, ID3, IER5L, IFRD1, ITGA7, JDP2, JUND, KDM4A, KIZ, KLF5, LDLR, LMO4, MANF, MAP2, MARS1, MKNK2, MRPS6, MT1A, MT1B, MT1E, MT1G, MT1H, MT1X, MT2A, MTHFD2, MYLIP, NFKBIA, NR4A1, OGT, OPN3, PER1, PGM3, PHLDA2, PPP1R15A, PRNP, PRPF40A, PSAT1, PTGR2, RB1CC1, RHOU, SARS1, SDF2L1, SEC14L1, SESN2, SIPA1L1, SLC38A2, SLC7A11, SPRY4, SQSTM1, SRY, STC2, STX3, SYVN1, TACC2, TBC1D1, TGIF1, TMEM47, TPBG, TRIB3, UBE2H, USO1, XBP1, ZFP36L1 (PMID 18037150)
- ABCC9, ABHD5, ABI3BP, ABLIM1, ACTA2, ACTG2, ADAMTS2, ADCY1, ADH1B, ADH1C, ADRA2C, AKAP13, ANTXR2, APCDD1, AVPR1A, CCDC102B, CD226, CD302, CERS6, CFH, CFHR1, CHSY3, COL4A1, CORIN, CPM, DIAPH2, EFHD1, EMP2, ENPP1, ERRFI1, FERMT2, FOXO1, GCNT1, GLB1L2, GPRC5B, GPX3, HAND2-AS1, ID4, IGF1, IL1R1, IMPA2, INSR, IRF6, ITGA10, JADE1, JAK2, KCNK6, KIAA1217, KLHL23, LCP1, LHFPL6, LMOD1, LRIG1, MAP3K4, MITF, MMD, MOB3B, MTR, MYOCD, NFIL3, NPR3, OLFML2B, OMD, OSR2, PCBP3, PEMT, PLPP3, PLXNC1, PRLR, PRR15, PWWP3B, RASL11A, SESTD1, SLC41A2, SLC46A3, SORBS1, SORT1, SPSB1, SPTSSA, SULF2, SYTL4, TAFA2, TIMP3, TMED8, TMEM37, TNC, TUT7, ULK4, UST, ZEB1 (PMID 20864642)
- ABCA6, ABCC3, ADAM9, AKAP12, AMMECR1, ANG, ANGPTL4, ASPN, B3GNT5, CBS, CCDC68, CNTN3, CTH, CXCL2, CXCL8, DBNDD2, DUSP1, EGR1, EIF1, EPHA3, FADS3, FBLN5, FGD4, FOXO1, G0S2, GASK1B, GRB10, GRIA1, HSD11B1, IL6, INHBB, IQGAP2, KCNE4, KCNMA1, KCNS3, KCNT2, KCTD12, KIF13B, LINC00312, MAMDC2, MATN2, MEDAG, MGP, MME, MT1F, MYADM, MYC, NALCN, NDRG1, NFKBIZ, NFXL1, NPAS2, PCK2, PDLIM1, PHLDA1, PLAT, PLEKHA7, PRSS23, PTGER2, PTGFR, PTX3, RAB27B, RNASE4, S100A10, SEC14L2, SERPINF1, SLC19A2, SLC1A4, SMIM3, SMYD3, SOX9, SPINK13, SPRY1, SQOR, TENT5A, TFPI2, TGFBR2, THBS1, TIPARP, TM6SF1, TMEM164, TMEM204, TNFRSF21, TSLP, WNT5B, ZFP36 (PMID 21795739)
- MIR1251, MIR128-2, MIR129, MIR1468, MIR155, MIR181C, MIR181D, MIR186, MIR191, MIR198, MIR202, MIR204, MIR206, MIR25, MIR296, MIR299, MIR302A, MIR302B, MIR302D, MIR30D, MIR328, MIR335, MIR337, MIR33B, MIR345, MIR346, MIR363, MIR412, MIR425, MIR448, MIR491, MIR501, MIR502, MIR503, MIR504, MIR506, MIR508, MIR509-3, MIR517A, MIR517B, MIR517C, MIR518B, MIR518C, MIR518D, MIR518E, MIR519B, MIR520D, MIR520G, MIR522, MIR523, MIR525, MIR548B, MIR559, MIR563, MIR564, MIR569, MIR570, MIR571, MIR578, MIR584, MIR590, MIR591, MIR592, MIR595, MIR596, MIR597, MIR602, MIR603, MIR604, MIR610, MIR613, MIR614, MIR622, MIR631, MIR632, MIR638, MIR641, MIR645, MIR646, MIR647, MIR663A, MIR671, MIR765, MIR876, MIR891A, MIR92B (PMID 22950660)
- ADAMTS9, ALOX15B, AOX1, CADPS2, CALHM6, CHST11, DEPDC1B, DHRS3, EDNRB, FAM181B, FCGR3A, FGB, FILIP1L, GAS1, GATA6, GGT5, GLIPR1, GLT1D1, HABP2, HAPLN1, HCLS1, HTR2A, IL1B, ITGB2, KLRC3, KRT86, LAMA4, LBP, LUM, MFAP4, MFNG, MLLT11, MLPH, MMRN1, P3H2, PROK1, PTPRR, RARRES1, RASGRP2, RGS1, RND3, RPL22L1, SERPING1, SLC1A1, SLC22A5, SNX10, SPC25, TGM2, TLE2, TMEM45A, TRNP1, XCL1 (PMID 21540246)
- AAMP, ALCAM, CA2, CDC25B, CHI3L1, CNGA1, CTDSPL, CTSD, DLG5, ELF3, F10, FXYD3, GYPE, IGF2, KRT7, NUMA1, ORC2, PAPPA, PDCD4, PDE4B, PSPHP1, RNF5, S100P, SFPQ, SLC25A16, TP53I3, VASP (PMID 18497975)
- MIR15B, MIR21, MIR23A, MIR23B, MIR23C, MIR320A, MIR320E, MIR3613, MIR365A, MIR423, MIR4301, MIR4455, MIR4668, MIR498, MIR548M, MIR8485, MIRLET7B, MIRLET7C, MIRLET7D, MIRLET7E, MIRLET7I (PMID 30328349)
- AQP2, CEACAM1, COL1A2, CXCL9, DXO, GJA4, IFNGR1, KDR, MMP14, NPPA, PTGES, SLC3A1, VCAM1, VCAN, WAS (PMID 18692832)
- ASB2, CCL5, CD38, EBI3, GFI1, HIC1, IFIT3, LZTFL1, OAS1, SOCS3, TNFSF13B (PMID 21768398)
- AURKA, CCND1, CDK8, CDK9, H4C16, MKI67, MTA1, PDAP1, PDGFA, PPBPP1, VEGFA (PMID 16888808)
- CLEC3B, COL15A1, ITGA3, ITGA5, ITGB4, LAMB3, MMP10, MMP9, TIMP1 (PMID 20226447)
- CAMP, DEFA1, DEFA3, IRAK1, PIBF1, TLR4, TLR5, TLR7 (PMID 17701593)
- CYP2A6, CYP2B6, CYP2C8, CYP3A4, CYP3A5 (PMID 22837389)
- ATF3, CAV1, DLC1, NME2 (PMID 15674352)
- IFNA2, IL10, IL4, LTB (PMID 22615136)
- CDKN1A, CDKN1B, TP53 (PMID 18850315)
- AKR1C3, PGR (PMID 23183084)
- BMAL1, PER2 (PMID 20096720)
- CXCL10, CXCL11 (PMID 15557169)
- GABRA2, GABRG3 (PMID 16000229)
- HLA-E, HLA-F (PMID 22490650)
- ITGB3, PRL (PMID 16403803)
- NOS2, NOS3 (PMID 18710710)
- ABCB1 (PMID 15290871)
- ADAMTS1 (PMID 17018655)
- ADIPOR1 (PMID 29603059)
- BCL6 (PMID 33728745)
- CRHR1 (PMID 20702571)
- CXCL14 (PMID 19903701)
- CYP4Z1 (PMID 15797250)
- DEFB4A (PMID 19819163)
- DEPP1 (PMID 16123073)
- DKK1 (PMID 16449346)
- ERVW-1 (PMID 19407656)
- ESRRA (PMID 15968320)
- F3 (PMID 15562024)
- FAAH (PMID 16154199)
- FBLN1 (PMID 15774544)
- GABRP (PMID 20103740)
- HLA-G (PMID 16210391)
- HSD11B2 (PMID 15857753)
- INHBA (PMID 17636213)
- IRS2 (PMID 15949379)
- LEFTY1 (PMID 26604029)
- MATK (PMID 17492661)
- MYBL1 (PMID 33405908)
- NDUFB7 (PMID 38992643)
- NR3C1 (PMID 25056680)
- SFTPB (PMID 21398497)
- SULT1E1 (PMID 22414680)
- TFF1 (PMID 22562034)
- THSD4 (PMID 21273126)
- TRIM22 (PMID 37009741)
- WT1 (PMID 14662165)
- XPNPEP2 (PMID 19126663)

The compound results in decreased expression of mRNA:
- ACTC1, ACVR1, ADAM12, ANLN, ANOS1, APOBEC3B, ARMC9, AURKA, BIRC5, BUB1B, CCNB2, CD24, CDCA3, CDCA7, CDKN3, CENPA, CENPU, CEP55, CH25H, CKAP2, CNN1, CREB5, CSRP2, CXCL12, DCBLD2, DEPDC1, DGKB, DIAPH3, DIRC3, DLGAP5, DLX2, DNM3, DOCK4, DTL, E2F8, EDNRA, FMN1, GAS2L3, GTSE1, HAPLN1, HELLS, HMCN1, HMMR, HTR2B, IL13RA1, IL7R, IQGAP3, ITGA4, IVNS1ABP, JMY, KCNMB2, KIF14, KIF20A, KIF4A, KNL1, KRT18, LMNB1, LRRC17, MAP2, MARCKSL1, MCM5, MID1, MXRA5, MYH10, MYL6B, MYLIP, NCAPG, NEK2, NES, NUF2, NUSAP1, PBK, PCLAF, PDE1C, PDE4B, PEG10, PER3, PIK3R3, PLCH1, PLXDC1, PPFIBP1, PRC1, PRRX1, PTGFRN, RACGAP1, RRM2, SAMD11, SERTAD4, SGO2, SHCBP1, SLC16A7, SLC38A4, SLC5A3, SMAD6, SMC4, SMTN, SSTR1, ST6GAL2, TK1, TMSB15A, TNFRSF19, TOP2A, TP63, TPX2, TYMS, ZNF367, ZNF521 (PMID 21795739)
- ABHD11, ACTA2, ACTN1, AGAP3, AKAP8, ALDH3A1, APEX1, APOC4, B4GALT2, BAG1, BID, BRIX1, C1QBP, CCNB1, CD83, CLDN4, COTL1, CSK, CSPG5, CYP1B1, DHX15, DIAPH1, DUS3L, EHD1, ELOVL1, ESR1, FAT2, FGF18, FGFBP1, FH, GAR1, GEMIN6, GLIS2, GMNN, GRPEL1, GRWD1, HDAC1, HOXA10, HS6ST1, HYAL2, IPO4, ITGB1BP1, KLF10, KRT17, LDHA, LIMA1, MAT2A, MRPL27, MRPS28, MRTO4, MYL9, MYOF, NANOS1, NCOA4, NHERF1, NOP56, ODC1, OLFM1, PAK1IP1, PATZ1, PDCL3, PDP1, PLEC, POFUT1, POLE4, POLR1B, POLR3K, PPIF, PPP2R3C, PSPC1, RAN, RARRES2, ROGDI, RRP9, RRS1, RXRA, SDC1, SEH1L, SFPQ, SH3BP4, SLC4A11, SLC7A5, SLIT1, SRSF6, TAGLN, TARDBP, TAX1BP3, TBC1D2, THBS1, TIGAR, TPM1, TRIM16, TTLL12, TUBB, TXNIP, UBL4A, UMPS, UNG, WDR3, WDR77, ZFR (PMID 18037150)
- ABCB9, ABCG1, ADIRF, ALPL, ANK3, ANKRD35, ANXA3, ASRGL1, ATP1B1, CAMK2B, CBLC, CES4A, CHST4, CLGN, CNDP2, CRIP1, CRYBG2, CWH43, DDX43, DGKD, DUOX1, ECHDC2, FAM110C, FXYD4, GMPR, HES5, HGD, IFNGR1, INSYN1, KAZALD1, KRT8, KRTCAP3, LARGE2, LRRC1, MAN2B2, MPZL2, MTARC1, NDRG2, NRXN3, OCIAD2, ORAI2, PCCA, PDE9A, PPP1R1A, RAB15, RNASET2, SCNN1A, SFTA2, SH3RF2, SLAIN1, SLC15A2, SLC25A29, SLC37A2, SLC7A4, SMAD9, SORBS2, SYBU, TFCP2L1, TLR5, TMEM139, TNNC1, TPD52L1, TRPM4, UCA1, USP53, VTCN1, WFDC2, ZBED2, ZDHHC11, ZNF589 (PMID 21540246)
- ABCC6, AKAP9, ARHGDIA, ATP2B4, BDNF, CATSPERB, CCND1, CHRNE, CLIC4, COL11A1, COL16A1, COL1A1, COL1A2, COL4A1, COL5A2, COL6A1, COL8A2, COX7A1, CSTA, CUX2, CYP2C18, DES, DST, FN1, FRMD4A, HIPK2, HYMAI, IGF1R, IGFBP2, IGFBP3, IGFBP5, IGLL1, INHBA, KCNK3, L1CAM, LOXL2, METAP2, MGP, MICAL2, MME, MMP2, MYH1, NEFH, NOTCH2, NOX3, NTM, OGT, OXTR, PCDHGA1, PCDHGA11, PCDHGA3, PDLIM1, PDLIM7, PECAM1, PRRC2A, SPON2, STAR, TNFSF10, TRA2A, ZNF532 (PMID 18070364)
- ACP3, AKR1B10, AQP3, BDKRB1, CA2, CCN5, CEACAM5, CHGA, CNIH3, CPM, CYP27B1, DACT1, DIO2, EFNB2, ENC1, FAM153A, FERMT1, FJX1, GJA4, GPR17, GPX2, GREM1, HMGA1, IL24, IL33, ITGB3, KRT23, MAP3K7CL, MARCKS, MMP11, NMB, ORM1, PDGFB, PLAU, PLEK2, RCC1, RPL27A, RPS20, SERPINB2, SLC14A1, SOX11, SOX4, SOX9, SPRR2B, SST, STC1, SYNJ2, TFF1, TMEM158, TMPRSS3, TNFRSF11B, TRIB2, TWIST1 (PMID 17404688)
- ACKR4, AFAP1L2, ARHGAP18, ARL4C, ATP8B1, CCDC71L, CYFIP2, DUSP6, ETV5, F2RL2, FAM43A, FHOD3, FRY, GBP4, HERC5, IFIT1, IGFBP6, INPP4B, ISOC1, KRT34, LGALSL, LOXL4, MYO1B, NAV3, NEFM, NT5E, PLCB1, PROM1, PTCHD4, PTN, RAB3B, RGS4, SAMD12, SDC4, SLC16A6, SMAD3, SNRK, ST8SIA1, SYT16 (PMID 20864642)
- MIR100, MIR106B, MIR122, MIR142, MIR144, MIR146A, MIR146B, MIR15A, MIR15B, MIR16-1, MIR195, MIR20B, MIR221, MIR30E, MIR338, MIR376C, MIR411, MIR449A, MIR455, MIR485, MIR486-1, MIR495, MIR607, MIR93, MIR99A (PMID 22950660)
- MIR1469, MIR148A, MIR148B, MIR151A, MIR151B, MIR186, MIR1915, MIR22, MIR27A, MIR27B, MIR29A, MIR335, MIR361, MIR424, MIR425, MIR5001, MIR6727, MIR6743, MIR6803, MIR7108, MIR7704, MIR99B (PMID 30328349)
- ADAM17, CD44, MMP26, SLC6A11, TNC (PMID 18692832)
- BMP2, IL13RA2, SHH, STC2, TNFAIP6 (PMID 20660070)
- CXCL1, CXCL2, IL1B, TNF (PMID 22615136)
- DEPTOR, MTOR, RICTOR, RPTOR (PMID 23541542)
- DKK3, IL17RB, PAPPA, PRSS23 (PMID 21273126)
- AKR1C1, AKR1C3, HSD17B2 (PMID 23183084)
- AR, PRLR, VEGFA (PMID 33728745)
- IL6R, SOCS1, SOCS2 (PMID 21768398)
- CYP19A1, PTGS2 (PMID 22130322)
- MMP3, TIMP3 (PMID 26604029)
- BMP7 (PMID 20085912)
- CFTR (PMID 15471937)
- GABRA5 (PMID 16000229)
- HSD11B2 (PMID 18032417)
- MMP16 (PMID 20226447)
- MYB (PMID 18497975)
- PGR (PMID 22414680)
- PRH2 (PMID 31771930)

The compound results in increased expression of protein:
- CAMP, DEFA1, DEFA3, IRAK2, IRAK4, PIBF1, TLR4 (PMID 17701593)
- EGFR, STAT5A, STAT5B (PMID 16175315)
- AKAP12, KCNMA1 (PMID 21795739)
- CDKN1B, TP53 (PMID 18850315)
- CXCL8, IL1B (PMID 20130130)
- SEMA3B, SEMA3F (PMID 21933904)
- ABCB1 (PMID 19813763)
- ACAN (PMID 20673848)
- ADAMTS1 (PMID 17018655)
- CDKN1A (PMID 18045962)
- CHRNA5 (PMID 19220484)
- DDIT3 (PMID 21525004)
- DEK (PMID 23071688)
- DKK1 (PMID 16449346)
- F3 (PMID 15562024)
- FAAH (PMID 16154199)
- GNAS (PMID 19221014)
- HLA-G (PMID 16210391)
- HSD3B1 (PMID 31771930)
- IRS2 (PMID 15949379)
- MATK (PMID 17492661)
- NOS2 (PMID 18710710)
- NOS3 (PMID 15358673)
- PGR (PMID 16326432)
- SLC2A1 (PMID 15350188)
- SULT1E1 (PMID 22414680)
- TGFB1 (PMID 16403803)
- VEGFA (PMID 16888808)
- WT1 (PMID 14662165)
- XPNPEP2 (PMID 19126663)

The compound results in decreased expression of protein:
- GJA1, GJB2, ITGAM, NOS3, PTGER2 (PMID 21558462)
- HSD17B2, PGR, SRD5A1 (PMID 23183084)
- CXCL1, CXCL2 (PMID 22615136)
- ID1, MYC (PMID 18045962)
- CALR (PMID 19460863)
- CFTR (PMID 15471937)
- COMT (PMID 17138778)
- GNAI3 (PMID 19221014)
- HSD11B2 (PMID 18032417)
- IL6R (PMID 21768398)
- PRH2 (PMID 31771930)
- RELA (PMID 17437195)
- TGFB1 (PMID 20130130)
- TP53 (PMID 14529565)

The compound results in decreased activity of protein:
- KCNA5, KCNMA1 (PMID 18068743)
- SLC22A1, SLC22A3 (PMID 12110607)
- ABCB11 (PMID 24014644)
- ABCC2 (PMID 16049127)
- ABCG2 (PMID 22581381)
- CDK2 (PMID 18850315)
- CYP1A1 (PMID 34181028)
- CYP1B1 (PMID 33814510)
- ESR1 (PMID 25012808)
- HSD11B2 (PMID 18032417)
- IL1B (PMID 22219637)
- RELA (PMID 22615136)
- SLC22A9 (PMID 17341544)

The compound results in increased activity of protein:
- ALPL (PMID 16326432)
- AR (PMID 21543282)
- CASP3 (PMID 21933904)
- CYP19A1 (PMID 15862960)
- ESR1 (PMID 22562034)
- FAAH (PMID 16154199)
- NOS3 (PMID 15358673)
- NR1I2 (PMID 15650019)
- NR3C2 (PMID 15362971)
- PGR (PMID 15806153)

The compound affects the expression of mRNA:
- ALPG, G0S2, ITGB8, KLF5, SULT1E1, WNT11 (PMID 31896193)
- EGR1 (PMID 23461915)
- IGFBP1 (PMID 15501902)
- SCNN1A (PMID 16555725)

The compound results in increased phosphorylation of protein:
- AKT1, MAPK1, MAPK3, NOS3 (PMID 15358673)
- GSK3B (PMID 16882987)
- IRS2 (PMID 15949379)
- NR3C1 (PMID 18483179)

The compound binds to protein:
- AHR (PMID 10478797)
- ESR2 (PMID 19913605)
- NR3C1 (PMID 16507850)
- ORM1 (PMID 16901474)
- PGR (PMID 14579009)
- SHBG (PMID 25349334)

The compound results in increased secretion of protein:
- IGF1, IGFBP2 (PMID 15809018)
- IGFBP1, PRL (PMID 26604029)
- GH1 (PMID 15772906)
- TGFB1 (PMID 16403803)

The compound affects the localization of protein:
- STAT5A, STAT5B (PMID 16175315)
- CDKN1B (PMID 23029392)
- GABRP (PMID 20103740)
- SLC22A9 (PMID 17341544)

The compound results in decreased secretion of protein:
- MMP3, MMP7 (PMID 16009159)
- IGFBP3 (PMID 15809018)
- IL6 (PMID 16134523)
- LEP (PMID 16048798)

The compound results in decreased phosphorylation of protein:
- MAPK1, MAPK3, RAF1 (PMID 17492661)
- IRS1 (PMID 15949379)

The compound affects the expression of protein:
- IGFBP1 (PMID 15501902)
- MUC1 (PMID 15971251)

The compound binds to protein alternative form:
- ORM1 (PMID 8946472)
- PGR (PMID 18060946)

The compound results in increased expression of mRNA alternative form:
- VEGFA (PMID 17010073)
- WT1 (PMID 14662165)

The compound affects the expression of:
- ABCG2 (PMID 18086804)

The compound affects the activity of protein:
- AR (PMID 15084347)

The compound metabolite results in increased expression of mRNA:
- ESR2 (PMID 17683929)

The compound results in increased acetylation of protein:
- H4C16 (PMID 15857753)

The compound analog results in decreased activity of protein:
- SRD5A2 (PMID 20359488)

Interactions in context:
- [the compound co-treated with Estradiol] results in increased expression of ABAT mRNA (PMID 17404688)
- [the compound co-treated with Estradiol] results in decreased expression of ABCA8 mRNA (PMID 17404688)
- Dactinomycin inhibits the reaction [the compound results in increased expression of ABCB1 mRNA] (PMID 19813763)
- Dactinomycin inhibits the reaction [the compound results in increased expression of ABCB1 protein] (PMID 19813763)
- the compound inhibits the reaction [ABCB11 protein results in increased transport of Taurocholic Acid] (PMID 24014644)
- [the compound co-treated with Estradiol] results in decreased expression of ABCC3 mRNA (PMID 17404688)
- [Estradiol co-treated with the compound] results in increased expression of ABCC4 mRNA (PMID 20660070)
- [Estradiol co-treated with the compound] results in increased expression of ABCD3 mRNA (PMID 20660070)
- [Estradiol co-treated with the compound] results in decreased expression of ABCG1 mRNA (PMID 20660070)
- the compound inhibits the reaction [ABCG2 protein results in increased uptake of estrone sulfate] (PMID 22581381)
- the compound inhibits the reaction [Estradiol results in increased expression of ABCG2] (PMID 16849015)
- the compound results in decreased activity of [ABCG5 protein binds to ABCG8 protein] (PMID 17055487)
- [Estradiol co-treated with the compound] results in increased expression of ABHD12 mRNA (PMID 20660070)
- [Estradiol co-treated with the compound] results in decreased expression of ABLIM1 mRNA (PMID 20660070)
- [Estradiol co-treated with the compound] results in increased expression of ABLIM2 mRNA (PMID 20660070)
- [the compound co-treated with Estradiol] results in decreased expression of ACP3 mRNA (PMID 17404688)
- the compound inhibits the reaction [Estradiol results in increased expression of ACP3 mRNA] (PMID 21795739)
- [Estradiol co-treated with the compound] results in increased expression of ACSL1 mRNA (PMID 20660070)
- [the compound co-treated with Estradiol] results in increased expression of ACSL1 mRNA (PMID 17404688)
- [Estradiol co-treated with the compound] results in increased expression of ACSM3 mRNA (PMID 20660070)
- [Estradiol co-treated with the compound] results in increased expression of ADA mRNA (PMID 20660070)
- [Estradiol co-treated with the compound] results in decreased expression of ADAM12 mRNA (PMID 19406945)
- [the compound co-treated with Estradiol] results in decreased expression of ADAM12 mRNA (PMID 17404688)
- [the compound co-treated with Estradiol] results in decreased expression of ADAM17 mRNA (PMID 18692832)
- [Estradiol co-treated with the compound] results in decreased expression of ADAM28 mRNA (PMID 20660070)
- Estradiol inhibits the reaction [the compound results in increased expression of ADAMTS1 mRNA] (PMID 17018655)
- Estradiol inhibits the reaction [the compound results in increased expression of ADAMTS1 protein] (PMID 17018655)
- Mifepristone inhibits the reaction [the compound results in increased expression of ADAMTS1 mRNA] (PMID 17018655)
- Mifepristone inhibits the reaction [the compound results in increased expression of ADAMTS1 protein] (PMID 17018655)
- [the compound co-treated with Dihydrotestosterone] results in increased expression of ADAMTS1 mRNA (PMID 17018655)
- [the compound co-treated with Dihydrotestosterone] results in increased expression of ADAMTS1 protein (PMID 17018655)
- [the compound co-treated with Estradiol] results in increased expression of ADAMTS1 mRNA (PMID 20226447)
- [Estradiol co-treated with the compound] results in increased expression of ADAMTS8 mRNA (PMID 20660070)
- [the compound co-treated with Estradiol] results in decreased expression of ADAMTS8 mRNA (PMID 20226447)
- [the compound co-treated with Estradiol] results in increased expression of ADAMTS8 mRNA (PMID 17404688)
- [Estradiol co-treated with the compound] results in decreased expression of ADAMTS9 mRNA (PMID 20660070)
- [Estradiol co-treated with the compound] results in increased expression of ADAP2 mRNA (PMID 20660070)
- ADCYAP1 protein results in increased abundance of the compound (PMID 19926922)
- ADCYAP1R1 protein promotes the reaction [LHB protein results in increased abundance of the compound] (PMID 19926922)
- [Estradiol co-treated with the compound] results in increased expression of ADGRD1 mRNA (PMID 20660070)
- [Estradiol co-treated with the compound] results in decreased expression of ADGRL2 mRNA (PMID 20660070)
- [Estradiol co-treated with the compound] results in increased expression of ADI1 mRNA (PMID 20660070)
- ADIPOQ protein promotes the reaction [IGF1 protein results in increased abundance of the compound] (PMID 19081562)
- [the compound co-treated with Estradiol] results in increased expression of ADIPOR2 mRNA (PMID 17404688)
- [the compound co-treated with Estradiol] results in decreased expression of ADIRF mRNA (PMID 17404688)
- ADM protein modified form inhibits the reaction [ADM protein inhibits the reaction [CGA protein results in increased secretion of the compound]] (PMID 18401014)
- [Estradiol co-treated with the compound] results in increased expression of AFP protein (PMID 18497072)
- [the compound co-treated with Estradiol] results in decreased expression of AGPAT4 mRNA (PMID 17404688)
- AGT protein results in decreased secretion of the compound (PMID 28235592)
- the compound inhibits the reaction [AGT protein results in increased abundance of Inositol Phosphates] (PMID 1337236)
- [Estradiol co-treated with the compound] results in decreased expression of AKAP12 mRNA (PMID 20660070)
- [Estradiol co-treated with the compound] results in increased expression of AKAP13 mRNA (PMID 20660070)
- [the compound co-treated with Estradiol] results in decreased expression of AKR1B10 mRNA (PMID 17404688)
- AKR1C1 protein affects the metabolism of and results in decreased activity of the compound (PMID 16962702)
- AKR1C1 protein affects the reduction of the compound (PMID 12604236, 16338060)
- AKR1C1 protein results in increased reduction of the compound (PMID 11995921, 22245609)
- AKR1C2 protein results in increased reduction of the compound (PMID 11158055, 22245609, 25463305)
- AKR1C3 protein results in increased metabolism of the compound (PMID 19010312)
- [AKR1C3 protein results in increased metabolism of the compound] which results in increased chemical synthesis of 20-alpha-Dihydroprogesterone (PMID 19010312)
- AKR1C3 protein results in increased reduction of the compound (PMID 20036328, 25463305)
- [AKR1C3 protein results in increased reduction of the compound] which results in increased chemical synthesis of 20-alpha-Dihydroprogesterone (PMID 20036328)
- AKR1C4 gene polymorphism results in decreased abundance of the compound (PMID 21570127)
- AKR1C4 protein affects the abundance of the compound (PMID 21570127)
- AKR1C4 protein affects the metabolism of the compound (PMID 15987428)
- AKR1C4 protein results in increased reduction of the compound (PMID 11158055)
- AKR1D1 protein results in increased reduction of the compound (PMID 18624455)
- 2-(2-amino-3-methoxyphenyl)-4H-1-benzopyran-4-one inhibits the reaction [the compound results in increased phosphorylation of AKT1 protein] (PMID 15358673)
- [Estradiol co-treated with the compound] results in increased expression of ALAD mRNA (PMID 20660070)
- [[IL6 protein co-treated with IL1B protein co-treated with TNF protein] affects the susceptibility to [Testosterone co-treated with Estradiol co-treated with the compound]] which affects the expression of ALB protein (PMID 20621171)
- [[Testosterone co-treated with Estradiol co-treated with the compound] affects the susceptibility to [IL6 protein co-treated with IL1B protein co-treated with TNF protein]] which affects the expression of ALB protein (PMID 20621171)
- [Estradiol co-treated with the compound] results in increased expression of ALDH1A3 mRNA (PMID 20660070)
- [Estradiol co-treated with the compound] results in increased expression of ALDH3B2 mRNA (PMID 20660070)
- [Estradiol co-treated with the compound] results in decreased expression of ALG2 mRNA (PMID 21453500)
- [Estradiol co-treated with the compound] results in increased expression of ALOX15B mRNA (PMID 20660070)
- [Estradiol co-treated with the compound] results in increased expression of ALPL mRNA (PMID 20660070)
- fenvalerate inhibits the reaction [the compound results in increased activity of ALPL protein] (PMID 16326432)
- Permethrin inhibits the reaction [the compound results in increased activity of ALPL protein] (PMID 16326432)
- [the compound co-treated with Estradiol] results in increased expression of ALPL mRNA (PMID 17404688)
- [the compound co-treated with Estradiol] results in increased expression of ALPP mRNA (PMID 17404688)
- perfluorooctanoic acid inhibits the reaction [the compound affects the expression of ALPPL2 mRNA] (PMID 31896193)
- the compound inhibits the reaction [perfluorooctanoic acid inhibits the reaction [the compound affects the expression of ALPPL2 mRNA]] (PMID 31896193)
- [Estradiol co-treated with the compound] results in decreased expression of AMIGO2 mRNA (PMID 20660070)
- [the compound co-treated with Estradiol] results in increased expression of AMY1A mRNA (PMID 17404688)
- [Estradiol co-treated with the compound] results in increased expression of ANGPT1 mRNA (PMID 20660070)
- [Estradiol co-treated with the compound] results in decreased expression of ANGPT2 mRNA (PMID 20660070)
- [the compound co-treated with Estradiol] results in decreased expression of ANGPT2 mRNA (PMID 17404688)
- [the compound co-treated with Estradiol] results in decreased expression of ANGPTL2 mRNA (PMID 17404688)
- [Estradiol co-treated with the compound] results in decreased expression of ANKRD20A1 mRNA (PMID 20660070)
- [Estradiol co-treated with the compound] results in decreased expression of ANKRD22 mRNA (PMID 20660070)
- [Estradiol co-treated with the compound] results in increased expression of ANKRD35 mRNA (PMID 20660070)
- [Estradiol co-treated with the compound] results in decreased expression of ANKRD50 mRNA (PMID 20660070)
- [the compound co-treated with Estradiol] results in increased expression of ANKRD55 mRNA (PMID 17404688)
- [Estradiol co-treated with the compound] results in increased expression of ANTXR1 mRNA (PMID 20660070)
- [the compound co-treated with Estradiol] results in increased expression of ANTXR1 mRNA (PMID 17404688)
- [Estradiol co-treated with the compound] results in decreased expression of ANTXR2 mRNA (PMID 20660070)
- [Estradiol co-treated with the compound] results in decreased expression of AP3M2 mRNA (PMID 20660070)
- [Estradiol co-treated with the compound] results in decreased expression of AP5M1 mRNA (PMID 21453500)
- [the compound co-treated with Estradiol] affects the expression of APOBEC3B mRNA (PMID 17404688)
- [the compound co-treated with Estradiol] results in increased expression of APOD mRNA (PMID 17404688)
- [the compound co-treated with Estradiol] results in increased expression of APOM mRNA (PMID 17404688)
- [the compound co-treated with Estradiol] results in decreased expression of AQP3 mRNA (PMID 17404688)
- the compound binds to and results in decreased activity of AR protein (PMID 20438827)
- the compound binds to and results in increased activity of AR protein (PMID 12676605, 17804755)
- the compound inhibits the reaction [Dihydrotestosterone results in increased activity of AR protein] (PMID 28803809)
- the compound inhibits the reaction [Metribolone results in increased activity of AR protein] (PMID 18324785)
- [the compound co-treated with Estradiol] results in decreased expression of ARAP3 mRNA (PMID 17404688)
- [the compound affects the activity of PGR protein alternative form] which affects the expression of AREG mRNA (PMID 15866122)
- [Estradiol co-treated with the compound] results in decreased expression of ARG2 mRNA (PMID 20660070)
- [Estradiol co-treated with the compound] results in decreased expression of ARHGAP28 mRNA (PMID 20660070)
- [the compound co-treated with Estradiol] results in decreased expression of ARHGEF17 mRNA (PMID 17404688)
- [Estradiol co-treated with the compound] results in decreased expression of ARL4C mRNA (PMID 20660070)

Compound: Progesterone (MeSH D011374)
